Levomethadyl Acetate Action Action Pathway
Source: PathBank, through Pathway Commons. Organism: Homo sapiens.
These relations were computed from reaction records, so a cited paper may support only one of the underlying steps.

Network:
Each of ABCC8, KCND2, KCNE2, KCNH2, KCNIP2 catalyses a step that precedes the step catalysed by ATP1A1, ATP1A2, ATP1A3, ATP1A4, ATP1B1, ATP1B2, ATP1B3, FXYD2 [PMID 2430951, 2477373, 2559024, 2838329, 8798450, 8918259 and 64 more].
ALG10B catalyses a step that precedes the step catalysed by ATP1A1, ATP1A2, ATP1A3, ATP1A4, ATP1B1, ATP1B2, ATP1B3, FXYD2.
Each of ATP1A1, ATP1A2, ATP1A3, ATP1A4, ATP1B1, ATP1B2, ATP1B3, FXYD2 catalyses a step that precedes the step catalysed by CHRNA4, CHRNB2, SCN10A, SCN1B, SCN5A [PMID 1309946, 1325650, 2430951, 2477373, 2559024, 2838329 and 51 more]; SNTA1, SNTB1, SNTB2.
Each of CHRNA4, CHRNB2 catalyses a step that precedes the step catalysed by ATP1A1, ATP1A2, ATP1A3, ATP1A4, ATP1B1, ATP1B2, ATP1B3, FXYD2 [PMID 1309946, 1325650, 2430951, 2477373, 2559024, 2838329 and 51 more].
Each of ABCC8, KCND2, KCNE2, KCNH2, KCNIP2 controls transport of the chemical potassium(1+) [PMID 9023774, 9230439, 9452476, 9831708, 10025409, 10219239 and 51 more].
ALG10B controls transport of the chemical potassium(1+).
Each of CACNA1A, CACNB1, GRIN1, GRIN2A, ORAI1 controls transport of the chemical calcium(2+) [PMID 1309948, 2457808, 2844759, 5961668, 6218823, 8107964 and 49 more].
Each of CACNA1C, CACNA2D2 controls transport of the chemical calcium(2+) [PMID 1309948, 2457808, 2844759, 5961668, 6218823, 7641683 and 63 more].
Each of CACNA1G, CACNA1H, GRIN3A, KCNQ2, KCNQ3, KCNQ4, KCNQ5 controls transport of the chemical calcium(2+).
Each of CHRNA4, CHRNB2 controls transport of the chemical sodium(1+) [PMID 1309946, 1325650, 7720699, 8626462, 8987816, 9037075 and 38 more]; potassium(1+); calcium(2+) [PMID 1309948, 2457808, 2844759, 5961668, 6218823, 8107964 and 49 more].
Each of SCN10A, SCN1B, SCN5A controls transport of the chemical sodium(1+) [PMID 1309946, 1325650, 7720699, 8626462, 8987816, 9037075 and 38 more].
Each of SNTA1, SNTB1, SNTB2 controls transport of the chemical sodium(1+).
Found in complexes with one another: ATP1A1, ATP1A2, ATP1A3, ATP1A4, ATP1B1, ATP1B2, ATP1B3, FXYD2 [PMID 14681455, 18075585, 19542013, 21228272, 25772291, 35803952 and 1 more].
Found in complexes with one another: CACNA1A, CACNA2D2, CACNB1.
Found in complexes with one another: GRIN1, GRIN2A, GRIN3A [PMID 14681455, 18184566, 19793963, 22246434, 24386575, 25556790 and 1 more].
Found in complexes with one another: CHRNA4, CHRNB2 [PMID 12202488].
Found in complexes with one another: KCND2, KCNIP2 [PMID 11747815, 14681455].
Found in complexes with one another: SCN10A, SCN1B.

Genes (36): ABCC8, ALG10B, ATP1A1, ATP1A2, ATP1A3, ATP1A4, ATP1B1, ATP1B2, ATP1B3, CACNA1A, CACNA1C, CACNA1G, CACNA1H, CACNA2D2, CACNB1, CHRNA4, CHRNB2, FXYD2, GRIN1, GRIN2A, GRIN3A, KCND2, KCNE2, KCNH2, KCNIP2, KCNQ2, KCNQ3, KCNQ4, KCNQ5, ORAI1, SCN10A, SCN1B, SCN5A, SNTA1, SNTB1, SNTB2
Small molecules (3): calcium(2+); potassium(1+); sodium(1+)